Pathway: agmatine biosynthesis
Organism: Photorhabdus laumondii subsp. laumondii (strain DSM 15139 / CIP 105565 / TT01) (Photorhabdus luminescens subsp. laumondii)

Class: Amine and polyamine biosynthesis

Sub-pathway: agmatine from L-arginine
Step 1 of 1: Biosynthetic arginine decarboxylase, gene speA (plu3681), UniProt Q7N121, EC 4.1.1.19
  L-arginine + H(+) = agmatine + CO2 [RHEA:17641]
  Cofactors: Mg(2+), pyridoxal 5'-phosphate
  Evidence for the pathway: by sequence model
